Pathway figure: Molecular events leading to AL amyloidosis and possible targeted therapies
Paper: AL amyloidosis: from molecular mechanisms to targeted therapies. Giampaolo Merlini. Hematology Am Soc Hematol Educ Program. 2017 Dec 8;2017(1):1-12. PMC6142527, F1

Caption: Molecular events leading to AL amyloidosis and possible targeted therapies. The usually small and indolent B-cell clone may produce a light chain (λ in ∼80% of patients) with mutations in the variable region, causing low folding stability and high protein dynamics, favoring improper aggregation. Interactions with the microenvironment, such as extracellular chaperones, matrix components including glycosaminoglycans (GAGs) and collagen, shear forces, endoproteases, and metals modulate aggregation and oligomer formation. Cells may be transiently required in the amyloidogenic cascade and promote the initial nucleation of the deposits. The oligomers and, probably, the misfolded protein may exert toxic effects, impairing cell function and reducing cell viability in target organs. A propensity for certain germ line genes to target specific organs has been reported, for instance, LV1-44 for heart, LV6-57 for kidney, and KV1-33 for liver. Oligomers are on the pathway to forming highly organized fibrils displaying an X-ray cross-β fiber diffraction pattern. SAP is ubiquitously present in amyloid deposits. The formation of soluble amyloid oligomers can be catalyzed by amyloid fibrils. As seen by electron microscopy, the amyloid deposits are formed by rigid, nonbranching 10- to 12-nm width fibrils and exhibit a characteristic affinity for Congo red staining with birefringence under polarized light. Physical and mechanical replacement of parenchymal tissue by amyloid deposits cause dysfunction of vital organs. In addition, amyloid fibrils may contribute to cell toxicity. The frequencies of involvement of main target organs are derived from 1065 patients with AL amyloidosis diagnosed at our center between 2004 and 2015. The callouts indicate therapeutic targets. (A) The synthesis of amyloid light chain can be effectively suppressed by high-dose chemotherapy and conventional chemotherapy using drugs that target critical plasma cell functions and, more recently, by antiplasma cell immunotherapy. (B) Small molecules able to stabilize the light chain variable regions, thus inhibiting proteolysis, aggregation, and proteotoxicity, are under development. (C) Counteracting proteotoxicity caused by the misfolded light chains and aggregates is a challenging task that might be pursued with molecules modulating the mitochondria-mediated production of reactive oxygen species, as well as with metal-binding compounds. (D) Inhibitors of fibril formation have been tested in vitro, and compounds, such as epigallocatechin gallate, redirecting the oligomer off-pathway, are in clinical trials. (E) Immunotherapies, using different antibodies targeting diverse epitopes on amyloid fibrils, aiming at promoting the clearance of amyloid deposits are now being actively tested in the clinic. ANS, autonomous nervous system; PNS, peripheral nervous system.
